RHEA:48288: a ganglioside GM3 + CMP-N-acetyl-beta-neuraminate = a ganglioside GD3 + CMP + H(+)

Participants:
- a ganglioside GM3 [α-N-acetylneuraminyl-(2→3)-β-D-galactosyl-(1→4)-β-D-glucosyl-(1↔1)-ceramide(1−)]: CHEBI:79210; formula C27H43N2O21R2, charge -1; SMILES *C(=O)N[C@@H](CO[C@@H]1O[C@H](CO)[C@@H](O[C@@H]2O[C@H](CO)[C@H](O)[C@H](O[C@]3(C(=O)[O-])C[C@H](O)[C@@H](NC(C)=O)[C@H]([C@H](O)[C@H](O)CO)O3)[C@H]2O)[C@H](O)[C@H]1O)[C@@H](*)O
- CMP-N-acetyl-beta-neuraminate [CMP-N-acetyl-β-neuraminate(2−)]: CHEBI:57812; formula C20H29N4O16P, charge -2; SMILES CC(=O)N[C@H]1[C@H]([C@H](O)[C@H](O)CO)O[C@](OP(=O)([O-])OC[C@H]2O[C@@H](n3ccc(N)nc3=O)[C@H](O)[C@@H]2O)(C(=O)[O-])C[C@@H]1O
- a ganglioside GD3 [α-N-acetylneuraminyl-(2→8)-α-N-acetylneuraminyl-(2→3)-β-D-galactosyl-(1→4)-β-D-glucosyl-(1↔1)-ceramide(2−)]: CHEBI:79214; formula C38H59N3O29R2, charge -2; SMILES *C(=O)N[C@@H](CO[C@@H]1O[C@H](CO)[C@@H](O[C@@H]2O[C@H](CO)[C@H](O)[C@H](O[C@]3(C(=O)[O-])C[C@H](O)[C@@H](NC(C)=O)[C@H]([C@H](O)[C@@H](CO)O[C@]4(C(=O)[O-])C[C@H](O)[C@@H](NC(C)=O)[C@H]([C@H](O)[C@H](O)CO)O4)O3)[C@H]2O)[C@H](O)[C@H]1O)[C@@H](*)O
- CMP [cytidine 5'-monophosphate(2−)]: CHEBI:60377; formula C9H12N3O8P, charge -2; SMILES Nc1ccn([C@@H]2O[C@H](COP(=O)([O-])[O-])[C@@H](O)[C@H]2O)c(=O)n1
- H(+) [hydron]: CHEBI:15378; formula H, charge 1; SMILES [H+]
Reaction SMILES (left to right): *C(=O)N[C@@H](CO[C@@H]1O[C@H](CO)[C@@H](O[C@@H]2O[C@H](CO)[C@H](O)[C@H](O[C@]3(C(=O)[O-])C[C@H](O)[C@@H](NC(C)=O)[C@]([H])([C@H](O)[C@H](O)CO)O3)[C@H]2O)[C@H](O)[C@H]1O)[C@@H](*)O.[H][C@@]1([C@H](O)[C@H](O)CO)O[C@](OP(=O)([O-])OC[C@H]2O[C@@H](N3C=CC(N)=NC3=O)[C@H](O)[C@@H]2O)(C(=O)[O-])C[C@H](O)[C@H]1NC(C)=O>>*C(=O)N[C@@H](CO[C@@H]1O[C@H](CO)[C@@H](O[C@@H]2O[C@H](CO)[C@H](O)[C@H](O[C@]3(C(=O)[O-])C[C@H](O)[C@@H](NC(C)=O)[C@]([H])([C@H](O)[C@@H](CO)O[C@]4(C(=O)[O-])C[C@H](O)[C@@H](NC(C)=O)[C@]([H])([C@H](O)[C@H](O)CO)O4)O3)[C@H]2O)[C@H](O)[C@H]1O)[C@@H](*)O.NC1=NC(=O)N([C@@H]2O[C@H](COP(=O)([O-])[O-])[C@@H](O)[C@H]2O)C=C1.[H+]
Status: approved, chemically balanced.
Gene Ontology function: GO:0003828 alpha-N-acetylneuraminate alpha-2,8-sialyltransferase activity
Specific form of: an N-acetyl-alpha-neuraminyl-(2->3)-beta-D-galactosyl derivative + CMP-N-acetyl-beta-neuraminate = an N-acetyl-alpha-neuraminyl-(2->8)-N-acetyl-alpha-neuraminyl-(2->3)-beta-D-galactosyl derivative + CMP + H(+) (RHEA:19313)
General form of 1 reaction(s):
- a ganglioside GM3 (d18:1(4E)) + CMP-N-acetyl-beta-neuraminate = a ganglioside GD3 (d18:1(4E)) + CMP + H(+) (RHEA:41760)

Enzymes curated in Swiss-Prot (6 proteins, 3 organisms):
- Mus musculus (Mouse): St8sia3, Alpha-N-acetylneuraminate alpha-2,8-sialyltransferase ST8SIA3 (Q64689; physiological direction left-to-right; experimental; PMID:7782326); St8sia6, Alpha-2,8-sialyltransferase 8F (Q8K4T1; experimental; PMID:11980897)
- Homo sapiens (Human): ST8SIA3, Alpha-N-acetylneuraminate alpha-2,8-sialyltransferase ST8SIA3 (O43173; physiological direction left-to-right; by similarity); ST8SIA6, Alpha-2,8-sialyltransferase 8F (P61647; by similarity)
- Pan troglodytes (Chimpanzee): ST8SIA3, Alpha-N-acetylneuraminate alpha-2,8-sialyltransferase ST8SIA3 (P61644; physiological direction left-to-right; by similarity); ST8SIA6, Alpha-2,8-sialyltransferase 8F (P61648; by similarity)

Literature: PMID:22885356, PMID:8058740, PMID:7937974, PMID:8706663, PMID:8195250, PMID:8631981, PMID:11980897
